Genetic/molecular alterations of meningiomas and the signaling pathways targeted
Genetic/molecular alterations of meningiomas and the signaling pathways targeted. Patrícia Domingues, et al. Oncotarget. 2015 May 10;6(13):10671-10688. PMC4484411, F1

The Ras-Raf-MEK-MAPK/ERK, PI3K-Akt/PKB, PLCγ1-PKC, PLA2-COX, JAK-STAT3 and mTOR signaling pathways are represented in the upper part of the scheme, while the relationships between the pRb and p53 cell cycle associated signaling pathways are illustrated in the lower part of the scheme. The pathway scheme displayed was generated with the Ingenuity Pathway Analysis (IPA) software (Ingenuity Systems Inc., Redwood City, CA, USA).

Text mining of the figure suggests these Homo sapiens genes: EGF, NF2, PTEN, PLCG1, MTOR, STAT3, TP53, MEG3, RB1, CDK4, CDK6, CDKN2B, CDKN2C
